RIG-I-like receptor signaling pathway
KEGG reference pathway map04622
Class: Organismal Systems > Immune system

Specific families of pattern recognition receptors are responsible for detecting viral pathogens and generating innate immune responses. Non-self RNA appearing in a cell as a result of intracellular viral replication is recognized by a family of cytosolic RNA helicases termed RIG-I-like receptors (RLRs). The RLR proteins include RIG-I, MDA5, and LGP2 and are expressed in both immune and nonimmune cells. Upon recognition of viral nucleic acids, RLRs recruit specific intracellular adaptor proteins to initiate signaling pathways that lead to the synthesis of type I interferon and other inflammatory cytokines, which are important for eliminating viruses.

[Interactions and regulation]
- TRIM25 activates RIGI by ubiquitination.
- RIGI activates MAVS.
- MAVS binds TRAF3, TRADD, TRAF2 and TRAF6.
- TRADD binds TRAF3, TANK and the complex of FADD + RIPK1.
- TRAF3 binds TANK.
- TRAF2 activates MAP3K7.
- MAP3K7 indirectly activates NFKB1/RELA and P38.
- NFKB1/RELA induces expression of IFNA, IFNB, IFNW, IFNE, IFNK, IL8, TNF, IL12A/IL12B and CXCL10.
- TRAF6 activates MAP3K1.
- MAP3K1 indirectly activates NFKB1/RELA, JNK and P38.
- CYLD inhibits RIGI.
- RNF125 inhibits RIGI by ubiquitination.
- ISG15 binds RIGI.
- The complex of ATG5 + ATG12 binds RIGI and MAVS.
- STING1 binds MAVS.
- SIKE inhibits IKBKE.
- DDX3X binds TBK1.
- PIN1 binds IRF3.
- IRF3 induces expression of IFNA, IFNB, IFNW, IFNE and IFNK.
- ADAR inhibits RNA.
- DHX58 inhibits RIGI.
- DHX58 activates IFIH1.
- IFIH1 activates MAVS.
- DAK inhibits IFIH1.
- RNF125 inhibits IFIH1 by ubiquitination.
- ZNFX1 activates MAVS.
- NLRX1 inhibits MAVS.
- OTUD5 inhibits TRAF3.
- The complex of TANK + AZI2 + TBKBP1 activates IKBKG.
- The complex of IKBKE + TBK1 + IKBKG activates IRF3 and IRF7 by phosphorylation.
- IRF7 induces expression of IFNA, IFNB, IFNW, IFNE and IFNK.
- FADD activates the complex of CASP8 + CASP10.
- The complex of CASP8 + CASP10 indirectly activates the complex of IKBKA + IKBKB + IKBKG.
- IKBKB phosphorylates NFKBIB/NFKBIA.
- NFKBIB/NFKBIA dissociates from NFKB1/RELA.

[Orthologs on the map]
- triose/dihydroxyacetone kinase / FAD-AMP lyase (cyclizing) (DAK, TKFC, K00863) [EC 2.7.1.28, 2.7.1.29, 4.6.1.15]: human TKFC; budding yeast DAK2, DAK1
- FAS-associated death domain protein (FADD, K02373): human FADD
- nuclear factor NF-kappa-B p105 subunit (NFKB1, K02580): human NFKB1
- NF-kappa-B inhibitor beta (NFKBIB, K02581): human NFKBIB
- receptor-interacting serine/threonine-protein kinase 1 (RIPK1, RIP1, K02861) [EC 2.7.11.1]: human RIPK1
- tumor necrosis factor superfamily, member 2 (TNF, TNFA, K03156): human TNF
- tumor necrosis factor receptor type 1-associated DEATH domain protein (TRADD, K03171): human TRADD
- TNF receptor-associated factor 2 (TRAF2, K03173) [EC 2.3.2.27]: human TRAF2
- TNF receptor-associated factor 3 (TRAF3, K03174): human TRAF3
- TNF receptor-associated factor 6 (TRAF6, K03175) [EC 2.3.2.27]: human TRAF6
- caspase 8 (CASP8, K04398) [EC 3.4.22.61]: human CASP8
- caspase 10 (CASP10, K04400) [EC 3.4.22.63]: human CASP10
- mitogen-activated protein kinase kinase kinase 1 (MAP3K1, MEKK1, K04416) [EC 2.7.11.25]: human MAP3K1
- mitogen-activated protein kinase kinase kinase 7 (MAP3K7, TAK1, K04427) [EC 2.7.11.25]: human MAP3K7
- mitogen-activated protein kinase 8/9/10 (c-Jun N-terminal kinase) (JNK, K04440) [EC 2.7.11.24]: human MAPK8, MAPK9, MAPK10
- p38 MAP kinase (P38, K04441) [EC 2.7.11.24]: human MAPK14, MAPK11, MAPK13, MAPK12; budding yeast HOG1
- inhibitor of nuclear factor kappa-B kinase subunit alpha (IKBKA, IKKA, K04467) [EC 2.7.11.10]: human CHUK
- NF-kappa-B inhibitor alpha (NFKBIA, K04734): human NFKBIA
- transcription factor p65 (RELA, K04735): human RELA
- interleukin 12A (IL12A, K05406): human IL12A
- TANK-binding kinase 1 (TBK1, K05410) [EC 2.7.11.10]: human TBK1
- interferon regulatory factor 3 (IRF3, K05411): human IRF3
- interferon alpha (IFNA, K05414): human IFNA1, IFNA2, IFNA4, IFNA5, IFNA6, IFNA7, IFNA8, IFNA10, IFNA13, IFNA14, IFNA16, IFNA17, IFNA21
- interferon beta (IFNB, K05415): human IFNB1
- interleukin 12B (IL12B, K05425): human IL12B
- interferon omega (IFNW, K05440): human IFNW1
- interferon kappa (IFNK, K05441): human IFNK
- interferon epsilon (IFNE, K05442): human IFNE
- inhibitor of nuclear factor kappa-B kinase subunit beta (IKBKB, IKKB, K07209) [EC 2.7.11.10]: human IKBKB
- inhibitor of nuclear factor kappa-B kinase subunit gamma (IKBKG, IKKG, K07210): human IKBKG
- inhibitor of nuclear factor kappa-B kinase subunit epsilon (IKBKE, IKKE, K07211) [EC 2.7.11.10]: human IKBKE
- ubiquitin-like protein ATG12 (ATG12, K08336): human ATG12; budding yeast ATG12
- autophagy-related protein 5 (ATG5, K08339): human ATG5; budding yeast ATG5
- ubiquitin carboxyl-terminal hydrolase CYLD (CYLD, USLP2, K08601) [EC 3.4.19.12]: human CYLD
- interferon regulatory factor 7 (IRF7, K09447): human IRF7
- peptidyl-prolyl cis-trans isomerase NIMA-interacting 1 (PIN1, K09578) [EC 5.2.1.8]: human PIN1; budding yeast ESS1
- interleukin 8 (IL8, CXCL8, K10030): human CXCL8
- tripartite motif-containing protein 25 (TRIM25, EFP, K10652) [EC 2.3.2.27]: human TRIM25
- ATP-dependent RNA helicase DDX3X (DDX3X, bel, K11594) [EC 5.6.2.7]: human DDX3X; budding yeast DED1, DBP1
- ubiquitin cross-reactive protein (ISG15, K12159): human ISG15
- E3 ubiquitin-protein ligase RNF125 (RNF125, K12170) [EC 2.3.2.27]: human RNF125
- ATP-dependent RNA helicase DDX58 (RIGI, DDX58, K12646) [EC 5.6.2.6]: human RIGI
- interferon-induced helicase C domain-containing protein 1 (IFIH1, MDA5, K12647) [EC 5.6.2.6]: human IFIH1
- mitochondrial antiviral-signaling protein (MAVS, IPS1, K12648): human MAVS
- ATP-dependent RNA helicase DHX58 (DHX58, LGP2, K12649) [EC 5.6.2.6]: human DHX58
- TRAF family member-associated NF-kappa-B activator (TANK, K12650): human TANK
- 5-azacytidine-induced protein 2 (AZI2, K12651): human AZI2
- TANK-binding kinase 1-binding protein (TBKBP1, K12652): human TBKBP1
- NLR family member X1 (NLRX1, K12653): human NLRX1
- stimulator of interferon genes protein (STING1, TMEM173, K12654): human STING1
- OTU domain-containing protein 5 (OTUD5, DUBA, K12655) [EC 3.4.19.12]: human OTUD5
- suppressor of IKK-epsilon (SIKE, K12656): human SIKE1
- C-X-C motif chemokine 10 (CXCL10, IP10, K12671): human CXCL10
- double-stranded RNA-specific adenosine deaminase (ADAR, ADAR1, K12968) [EC 3.5.4.37]: human ADAR
- NFX1-type zinc finger-containing protein 1 (ZNFX1, K27391): human ZNFX1

[Compounds]
- RNA (C00046)

[Network elements (human)]
- RIG-I-IRF7/3 signaling pathway (N00469)
- RIG-I-NFKB signaling pathway (N00688)
- MDA5-IRF7/3 signaling pathway (N01308)
- Post-translational modifications of RIG-I and MDA5 (N01564)
- Adenosine-to-inosine RNA editing by ADAR (N01565)

[Related pathways]
- MAPK signaling pathway (map04010)
- Ubiquitin mediated proteolysis (map04120)
- Apoptosis (map04210)
- JAK-STAT signaling pathway (map04630)

[References]
- Yoneyama M et al. The RNA helicase RIG-I has an essential function in double-stranded RNA-induced innate antiviral responses. Nat Immunol 5:730-7 (2004) doi:10.1038/ni1087
- Takeuchi O and Akira S. MDA5/RIG-I and virus recognition. Curr Opin Immunol 20:17-22 (2008) doi:10.1016/j.coi.2008.01.002
- Yoneyama M and Fujita T. RNA recognition and signal transduction by RIG-I-like receptors. Immunol Rev 227:54-65 (2009) doi:10.1111/j.1600-065X.2008.00727.x
- Nakhaei P et al. RIG-I-like receptors: sensing and responding to RNA virus infection. Semin Immunol 21:215-22 (2009) doi:10.1016/j.smim.2009.05.001
- Moore CB and Ting JP. Regulation of mitochondrial antiviral signaling pathways. Immunity 28:735-9 (2008) doi:10.1016/j.immuni.2008.05.005
- Barral PM et al. Functions of the cytoplasmic RNA sensors RIG-I and MDA-5: key regulators of innate immunity. Pharmacol Ther 124:219-34 (2009) doi:10.1016/j.pharmthera.2009.06.012
- Schlee M et al. Approaching the RNA ligand for RIG-I? Immunol Rev 227:66-74 (2009) doi:10.1111/j.1600-065X.2008.00724.x
- Saito T and Gale M Jr. Differential recognition of double-stranded RNA by RIG-I-like receptors in antiviral immunity. J Exp Med 205:1523-7 (2008) doi:10.1084/jem.20081210
- Kawai T and Akira S. Toll-like receptor and RIG-I-like receptor signaling. Ann N Y Acad Sci 1143:1-20 (2008) doi:10.1196/annals.1443.020
- Michallet MC et al. TRADD protein is an essential component of the RIG-like helicase antiviral pathway. Immunity 28:651-61 (2008) doi:10.1016/j.immuni.2008.03.013
- Yoshida R et al. TRAF6 and MEKK1 play a pivotal role in the RIG-I-like helicase antiviral pathway. J Biol Chem 283:36211-20 (2008) doi:10.1074/jbc.M806576200
- Mikkelsen SS et al. RIG-I-mediated activation of p38 MAPK is essential for viral induction of interferon and activation of dendritic cells: dependence on TRAF2 and TAK1. J Biol Chem 284:10774-82 (2009) doi:10.1074/jbc.M807272200
- Liu G and Gack MU. Distinct and Orchestrated Functions of RNA Sensors in Innate Immunity. Immunity 53:26-42 (2020) doi:10.1016/j.immuni.2020.03.017
- PubMed ids linked to this entry: 15208624, 18272355, 18439848, 18549796, 18591413, 18984593, 19076341, 19120475, 19120476, 19224920, 19539500, 19615405, 32668226
